Nandrolone
Mus musculus, Comparative Toxicogenomics Database, MeSH D009277

Effects on cell and tissue processes:
- Nandrolone promotes the reaction [INS protein results in increased establishment of protein localization to plasma membrane], in 3T3-L1 Cells (PMID 30591588)
- Nandrolone promotes the reaction [[INS protein results in increased establishment of protein localization to plasma membrane] which affects the localization of SLC2A4 protein], in 3T3-L1 Cells (PMID 30591588)
- [Heroin affects steroid metabolic process] which results in increased abundance of Nandrolone, in Liver (PMID 36502556)
